Kinetic measurements of one enzymatic reaction
Spinacia oleracea: enzyme, PETH (P00455). Source: Association of ferredoxin-NADP+ reductase with NADP(H) specificity and oxidation-reduction properties (PMID 3755438).
  forward direction

Reaction: NADPH + Ferredoxin-NADP(H) reductase <-> Enzyme-ligand complex (SABIO-RK)